Candidate Homo sapiens genes, from OCR of the figure and alias matching: TLR2, STAT4, CD28
Candidate Mus musculus genes, from OCR of the figure and alias matching: Tlr2, Stat4, Cd28

Caption: Proposed model for the intersection of innate and adaptive immunity during polysaccharide-induced abscess formation in the peritoneal cavity. The innate response begins with TLR2 recognition of PSA and the subsequent stimulation of the MyD88-mediated pathway inside the APC. NF-κB is translocated into the nucleus, stimulating the transcription of several important genes, including TNF-α. TNF-α is secreted by the APC and up-regulates intracellular adhesion molecule 1 on the mesothelium. Meanwhile, NF-κB translocation also leads to enhanced iNOS expression as well as up-regulation of MHCII and CD86, thus facilitating PSA processing and presentation by MHCII proteins. Presentation of PSA on the cell surface by MHCII leads to adaptive CD4+ T cell activation and T cell secretion of IFN-γ. IFN-γ production by the T cell is optimized by TLR2-mediated IL-12 production by the dendritic cell. This figure illustrates the interplay among innate signals and the shaping of the adaptive response for a common purpose: IFN-γ production.
Paper: A bacterial carbohydrate links innate and adaptive responses through Toll-like receptor 2. Qun Wang, et al. J Exp Med. 2006 Dec 25;203(13):2853-2863. PMC2118167, F7
Pathway figure: Proposed model for the intersection of innate and adaptive immunity during polysaccharide-induced abscess formation in the peritoneal cavity
